Pathway figure: Systematic review of proteomic biomarkers in oral squamous cell cancer
Paper: A systematic review of proteomic biomarkers in oral squamous cell cancer. Jyotsnaa Pillai, et al. World J Surg Oncol. 2021;19:315. PMC8555221, F2
Automatic matches of the figure's words to Homo sapiens gene names (unchecked): CCND1, CDK4, CDK6
Automatic matches of the figure's words to Mus musculus gene names (unchecked): Ccnd1, Cdk4, Cdk6

Caption: Line diagram showing p53-mediated downstream signaling pathway
